Ligand: NPR1
Organism: Homo sapiens
Protein name: Atrial natriuretic peptide receptor 1

Receptors in cell-cell communication lists:
- NPPA (Natriuretic peptides A): listed by HPMR (via LIANA); most lists have ligand and receptor the other way round